Emp2 (MGI:MGI:1098726)
Organism: Mus musculus
Type: Gene Ontology causal activity model

Annotated activities:
- Emp2 has integrin binding [PMID 16216233]
- Emp2 acts causally upstream of or within positive regulation of cell-matrix adhesion [PMID 16216233]
- Emp2 acts causally upstream of or within positive regulation of integrin-mediated signaling pathway [PMID 16216233]
- Emp2 has protein-membrane adaptor activity [PMID 12189152]
Other statements:
- Emp2 (located in apical plasma membrane (part of luminal cell of prostate epithelium)) [PMID 16216233]